Pathway: ethanolamine degradation
Organism: Escherichia coli (strain K12)

Class: Amine and polyamine degradation

Member: Ethanolamine ammonia-lyase reactivase EutA, gene eutA (b2451), UniProt P76551
  Location: Bacterial microcompartment
  Function: Reactivates suicidally inhibited ethanolamine ammonia-lyase (EAL), cyanocobalamin-inactivated EAL and O(2)-inactivated EAL; requires Mg(2+), ATP and adenosylcobalamin. Reactivation probably occurs by the ATP-dependent exchange of cobalamin.
Member: Ethanolamine ammonia-lyase large subunit, gene eutB (b2441), UniProt P0AEJ6, EC 4.3.1.7
  ethanolamine = acetaldehyde + NH4(+) [RHEA:15313] PMID:15466038, PMID:19762342
  Cofactors: adenosylcob(III)alamin
  Regulation: Inhibited by 5-adeninylpentylcobalamin (AdePeCbl), a cofactor analog (PubMed:19762342). Irreversibly inhibited during catalysis by cleavage of the Co-C bond of the cobalamin coenzyme (Probable) (PubMed:19762342). Reactivated by EutA, which probably involves an ATP-dependent cobalamin exchange (PubMed:15466038).
  Location: Bacterial microcompartment
  Function: Catalyzes the deamination of various vicinal amino-alcohols to oxo compounds (PubMed:19762342). Allows this organism to utilize ethanolamine as the sole source of nitrogen and carbon in the presence of external vitamin B12. It is spontaneously inactivated by its substrate and reactivated by EutA (PubMed:15466038).
  Evidence for the pathway: by sequence model
Member: Ethanolamine ammonia-lyase small subunit, gene eutC (b2440), UniProt P19636, EC 4.3.1.7
  ethanolamine = acetaldehyde + NH4(+) [RHEA:15313] PMID:15466038, PMID:19762342
  Cofactors: adenosylcob(III)alamin
  Regulation: Inhibited by 5-adeninylpentylcobalamin (AdePeCbl), a cofactor analog (PubMed:19762342). Irreversibly inhibited during catalysis by cleavage of the Co-C bond of the cobalamin coenzyme (Probable) (PubMed:19762342). Reactivated by EutA, which probably involves an ATP-dependent cobalamin exchange (PubMed:15466038).
  Location: Bacterial microcompartment
  Evidence for the pathway: by sequence model
Member: Phosphate acetyltransferase EutD, gene eutD (b2458), UniProt P77218, EC 2.3.1.8
  acetyl-CoA + phosphate <=> acetyl phosphate + CoA [RHEA:19521] PMID:21046341
  Regulation: Activated by pyruvate, unaffected by NADH, ATP and PEP, unlike Pta.
  Location: Cytoplasm
  Function: When expressed independently of the eut operon it can restore growth to a double pta-acs deletion mutant.
Member: Acetaldehyde dehydrogenase (acetylating) EutE, gene eutE (b2455), UniProt P77445, EC 1.2.1.10
  acetaldehyde + NAD(+) + CoA = acetyl-CoA + NADH + H(+) [RHEA:23288]
  Location: Bacterial microcompartment
  Function: Acts as the second step in ethanolamine degradation by converting acetaldehyde into acetyl-CoA. May play a role in bacterial microcompartment (BMC) assembly or maintenance. Directly targeted to the BMC (By similarity). Its heterologous expression in S.cerevisiae increases the level of acetylating acetaldehyde dehydrogenase activity (PubMed:26384570).
Member: Probable alcohol dehydrogenase EutG, gene eutG (b2453), UniProt P76553, EC 1.1.1.1
  ethanol + NAD(+) = acetaldehyde + NADH + H(+) [RHEA:25290] PMID:22731523
  Cofactors: Fe cation
  Location: Bacterial microcompartment
Member: Probable ethanolamine permease EutH, gene eutH (b2452), UniProt P76552
  ethanolamine(in) = ethanolamine(out) [RHEA:32747]
  Location: Cell inner membrane; Multi-pass membrane protein
  Function: Probably involved in the diffusion of protonated ethanolamine (EA) into the cell at low pH. At low pH most EA is protonated, and this permease becomes necessary.
Member: Ethanolamine utilization protein EutJ, gene eutJ (b2454), UniProt P77277
  Function: May protect ethanolamine ammonia-lyase (EAL, eutB-eutC) from inhibition, may function in assembling the bacterial microcompartment and/or in refolding EAL, suggesting it may have chaperone activity.
Member: Bacterial microcompartment shell protein EutK, gene eutK (b2438), UniProt P76540
  Location: Bacterial microcompartment
  Function: Probably a minor component of the bacterial microcompartment (BMC) shell dedicated to ethanolamine degradation. It might bind nucleic acids.
Member: Bacterial microcompartment shell protein EutL, gene eutL (b2439), UniProt P76541
  Location: Bacterial microcompartment
  Function: A component of the bacterial microcompartment (BMC) shell dedicated to ethanolamine degradation (Probable). Two crystal forms have been seen; a form with a closed central pore that has 3 very small (1.1-2.2 Angstroms) channels per trimer lined by acidic and aromatic residues (PubMed:19451619, PubMed:20044574). A form with a large central pore (8-12 Angstroms) has also been seen; this is probably a functional pore which allows molecules to enter and exit the BMC in a selective, gated manner (PubMed:20044574, PubMed:20851901). Another group only sees the central pore in the presence of Zn(2+); soaking crystals in ZnCl(2) leads to dramatic conformational changes that open a central pore of about 12 Angstroms. Whether Zn(2+) binding is physiologically relevant is unclear, however it suggests a gating mechanism exists (PubMed:20851901). Ethanolamine-binding by the small channels has been hypothesized to stabilize the EutL central pore in a closed (non-transporting) state. An open pore is thought to be large enough to transport ATP and/or cobalamin (By similarity).
Member: Bacterial microcompartment shell protein EutM, gene eutM (b2457), UniProt P0ABF4
  Location: Bacterial microcompartment
  Function: Probably a major component of the bacterial microcompartment (BMC) shell dedicated to ethanolamine degradation (Probable). Each homohexamer has a central pore with an opening of up to 8.6 Angstroms. A positively-charged funnel leads to the pore from each side of the hexamer; a phosphate or sulfate ion is found in the pore. The pore probably allows metabolite passage into and out of the BMC (PubMed:20044574, PubMed:20851901).
Member: Bacterial microcompartment shell vertex protein EutN, gene eutN (b2456), UniProt P0AEJ8
  Location: Bacterial microcompartment
  Function: Probably forms vertices in the bacterial microcompartment (BMC) dedicated to ethanolamine degradation (Probable). It may be involved in transporting positively charged molecules into and out of the BMC (Probable).
Member: Probable acetate kinase EutP, gene eutP (b2461), UniProt P76556, EC 2.7.2.1
  acetate + ATP <=> acetyl phosphate + ADP [RHEA:11352]
  Location: Bacterial microcompartment
Member: Acetate kinase EutQ, gene eutQ (b2460), UniProt P76555, EC 2.7.2.1
  acetate + ATP <=> acetyl phosphate + ADP [RHEA:11352]
  Location: Bacterial microcompartment
Member: HTH-type DNA-binding transcriptional activator EutR, gene eutR (b2437), UniProt P36547
  Function: Activates the transcription of the eut operon. Also positively regulates its own transcription. Probably binds ethanolamine and vitamin B12 as effectors. Competes with ethanolamine ammonia-lysase (EAL, the first enzyme in the EA degradation pathway) for adenosylcobalamin.
  Evidence for the pathway: curator inference
Member: Bacterial microcompartment shell protein EutS, gene eutS (b2462), UniProt P63746
  Location: Bacterial microcompartment
  Function: A component of the bacterial microcompartment (BMC) shell dedicated to ethanolamine degradation. Its unusual hexameric shape may help form the BMC shell (Probable). Targets at least 2 proteins (EutC and EutE) to the interior of the BMC (By similarity). Proteins such as EutS containing circularly permuted BMC domains may play a key role in conferring heterogeneity and flexibility in this BMC (Probable).
Member: Corrinoid adenosyltransferase EutT, gene eutT (b2459), UniProt P65643, EC 2.5.1.154
  2 cob(II)alamin + reduced [electron-transfer flavoprotein] + 2 ATP + 2 H2O = 2 adenosylcob(III)alamin + oxidized [electron-transfer flavoprotein] + 2 phosphate + 2 diphosphate + 3 H(+) [RHEA:66828]
  2 cob(II)inamide + reduced [electron-transfer flavoprotein] + 2 ATP + 2 H2O = 2 adenosylcob(III)inamide + oxidized [electron-transfer flavoprotein] + 2 phosphate + 2 diphosphate + 3 H(+) [RHEA:66824]
  Cofactors: a divalent metal cation
  Location: Bacterial microcompartment
